MNXR134726: reaction in the MetaNetX namespace

Reaction: tetracenomycin M (MNXM12992) + carbon monoxide(1+) (MNXM726638) = tetracenomycin F2 (MNXM1372100) + 2 H(+) (MNXM1)
Mass and charge balanced.
Compounds:
- tetracenomycin M (MNXM12992; chebi:32208), C19H16O7, charge 0, SMILES CC1(O)CC(O)CC2=C1C(O)=C1C(=O)C3=C(C=C(O)C=C3O)C(=O)C1=C2
- carbon monoxide(1+) (MNXM726638; chebi:58072), CHO, charge 1, SMILES [H]C#[O+]
- tetracenomycin F2 (MNXM1372100; metacycM:CPD-15936), C20H15O8, charge -1, SMILES CC(=O)C1=C(CC(=O)CC(=O)[O-])C=C2C=C3C=C(O)C=C(O)C3=C(O)C2=C1O
- H(+) (MNXM1; mnx:PROTON), H, charge 1, SMILES [H+]

The same reaction in each source database:
- ModelSEED rxn04537: 2 H+ + Tetracenomycin F2 = CO + Tetracenomycin M
